MNXR181360: alcohol dehydrogenase [NAD(P)+]

Reaction: NADH (MNXM10) + (S)-(-)-citronellal (MNXM6560) = (-)-borneol (MNXM1371485) + NAD(+) (MNXM8)
Not balanced or not checked.
Compounds:
- NADH (MNXM10; chebi:57945), C21H27N7O14P2, charge -2, SMILES NC(=O)C1=CN([C@@H]2O[C@H](COP(=O)([O-])OP(=O)([O-])OC[C@H]3O[C@@H](N4C=NC5=C4N=CN=C5N)[C@H](O)[C@@H]3O)[C@@H](O)[C@H]2O)C=CC1
- (S)-(-)-citronellal (MNXM6560; chebi:368), C10H18O, charge 0, SMILES CC(C)=CCC[C@H](C)CC=O
- (-)-borneol (MNXM1371485; metacycM:CPD-1908), C10H18O, charge 0, SMILES CC1(C)[C@H]2CC[C@]1(C)C(O)C2
- NAD(+) (MNXM8; chebi:57540), C21H26N7O14P2, charge -1, SMILES NC(=O)C1=CC=C[N+]([C@@H]2O[C@H](COP(=O)([O-])OP(=O)([O-])OC[C@H]3O[C@@H](N4C=NC5=C4N=CN=C5N)[C@H](O)[C@@H]3O)[C@@H](O)[C@H]2O)=C1
EC numbers: 1.1.1.71 (alcohol dehydrogenase [NAD(P)(+)])

The same reaction in each source database:
- ModelSEED rxn36025 (alcohol dehydrogenase [NAD(P)+]; ALCOHOL-DEHYDROGENASE-NADP+-RXN.c.metaexp.CPD-1908_CPD-7986_NAD_NADH; alcohol dehydrogenase [NAD(P)]; alcohol:NAD(P)+ oxidoreductase; aldehyde reductase (NADPH/NADH); retinal reductase): NAD + H+ + (-)-Borneol = NADH + (S)-(-)-Citronellal
